Organisms with evidence: Botryococcus braunii, Pisum sativum
Source: PlantCyc 17.0

Steps:
1. a long-chain fatty acid + coenzyme A + ATP => a long-chain fatty acyl-CoA + pyrophosphate + AMP (EC 6.2.1.3)
   enzyme: acyl-CoA synthetase [Arabidopsis thaliana], encoded by AT3G05970, AT1G77590
   enzyme: long-chain-fatty-acid-CoA ligase [Arabidopsis thaliana], encoded by AT4G11030, AT5G27600, AT1G77590, AT2G04350, AT2G47240, AT1G64400, AT4G23850
   enzyme: acyl-CoA synthetase [Arabidopsis thaliana], encoded by AT1G49430; evidence: PMID 12177484, 14973169. Note: The Arabidopsis genome contains nine functional genes encoding long-chain acyl-CoA synthetase - LACS1, LACS2, LACS3, LACS4, LACS5, LACS6, LACS7, LACS8 and LACS9. Genetic and biochemical evidence have sorted the physiological roles of some of them. LACS2 is required for cutin biosynthesis. LACS2 was shown to activate the cutin monomer 16-hydroxypalmitate. The resulted 16-hydroxypalmitoyl-CoA is a substrate for the second hydroxylation to yield another cutin monomer, 10,16-dihydroxypalmitate. The LACS2 mutant shows defects in the cutin layer. Mutant plants have reduced leaf size, reduced seed production, and lower rates of seed germination and seedling growth.
   enzyme: long-chain-fatty-acid-CoA ligase [Arabidopsis thaliana], encoded by AT1G49430; evidence: PMID 12177484, 14973169. Note: The Arabidopsis genome contains nine functional genes encoding long-chain acyl-CoA synthetase - LACS1, LACS2, LACS3, LACS4, LACS5, LACS6, LACS7, LACS8 and LACS9. Genetic and biochemical evidence have sorted the physiological roles of some of them. LACS2 is required for cutin biosynthesis. LACS2 was shown to activate the cutin monomer 16-hydroxypalmitate. The resulted 16-hydroxypalmitoyl-CoA is a substrate for the second hydroxylation to yield another cutin monomer, 10,16-dihydroxypalmitate. The LACS2 mutant shows defects in the cutin layer. Mutant plants have reduced leaf size, reduced seed production, and lower rates of seed germination and seedling growth.
   enzyme: acyl-CoA synthase [Arabidopsis thaliana], encoded by ACOS5 (AT1G62940); located in cytoplasm; evidence: PMID 19218397. Note: ACOS5 (AT1G62940) is an acyl-CoA synthase and is preferentially expressed in the flowers. It is proposed to be involved in sporopollenin monomer biosynthesis. ACOS5 mutant produced no pollen in mature anthers. Pollen wall formation was severely compromised with an apparently lack of sporopollenin. In vitro enzyme assay of the recombinant protein indicated broad substrate specificity for medium- to long-chain fatty acids, with a preference for substituted fatty acids carrying a hydroxyl group at position C8 to C16.
   enzyme: long-chain-fatty-acid—CoA ligase [Botryococcus braunii], encoded by FX056196; evidence: PMID 1898004, 22257857. Note: The enzymatic activity has been observed in a microsomal fraction of Botryococcus braunii BOT88-2. While the enzyme has not been purified, its expression has been assessed using real-time PCR quantification. Expression levels in the alkane-producing strain Botryococcus braunii BOT88-2 were about 4 times higher thsan in the botryococcene-producing strain Botryococcus braunii BOT22. A partial mRNA sequence for the gene encoding the enzyme was obtained by PCR amplification using primers designed based on available ESTs.
2. a long-chain fatty acyl-CoA + NADH + H+ => a long-chain fatty aldehyde + coenzyme A + NAD+ (EC 1.2.1)
   enzyme: acyl-CoA reductase (NADH) [Botryococcus braunii], encoded by U80676; evidence: PMID 1898004, 7649295. Note: An NADH-dependent fatty acyl-CoA reductase activity has been described in a microsomal fraction prepared from the green alga Botryococcus braunii. The enzyme was later solubilized from a microsomal preparation and purified to near homogeneity. The enzyme, which is membrane-bound, generates fatty aldehyde by reduction of fatty acyl-CoA with NADH as the reductant. It has no activity with NADPH. A short amino acid sequence (26 acids) was obtained from the purified protein (Uniprot Q7M1E9). This sequence is sufficient for identification of the gene encoding the enzyme, which was originally annotated as an L-lactate dehydrogenase (Uniport P93052).
3. a long-chain fatty aldehyde => an alkane + carbon monoxide (EC 4.1.99)
   enzyme: aldehyde decarbonylase [Pisum sativum], gene not recorded; activated by a phosphatidylcholine; inhibited by o-phenanthroline, dioxygen, NADPH, dithioerythritol; evidence: PMID 10845712. Note: Aldehyde decarbonylase was partially purifed from a particulate preparation from Pisum sativum (pea) leaves. The enzyme, which is associated with microsomal membranes, consisted of one type of subunit with a molecular weight of 67 kDa. Decarbonylase activity of the purified enzyme required phospholipids for activity; phosphatidylcholine was the preferred lipid although phosphatidylserine and phosphatidylethanolamine could substitute less effectively. In the presence of phospholipids the purified enzyme decabonylated octadecanal, producing heptadecane and carbon monoxide. The enzyme required Cu2+ and was inhibited by O2, NADH, NADPH, and dithioerythritol, indicating that, unlike the enzyme from insects, the enzyme from plants does not require O2 and reduced pyridine nucleotides.

Genes (12): AT3G05970, AT4G11030, AT1G49430, AT5G27600, AT1G77590, ACOS5, AT2G04350, AT2G47240, AT1G64400, AT4G23850, FX056196, U80676

Pathway name: alkane biosynthesis II

Identifier: PWY-7033
Pathway class: Alkane Biosynthesis
Linked pathways: a long-chain acyl-CoA -> very long chain fatty acid biosynthesis I
Expected taxonomic range: Fungi; Viridiplantae
References: PMID 1898004, 18251711, 18957585, 1608940, 21341652

Summary:
General Background Organisms produce hydrocarbons of different types by different mechanisms. Several mechanisms have been described for the production of hydrocarbons from fatty acids or their intermediates, including synthesis of alkanes from fatty aldehydes by decarbonylation (see alkane biosynthesis I and alkane biosynthesis II), synthesis of long-chain olefins by head-to head condensation of fatty acids (see for example hentriaconta-3,6,9,12,15,19,22,25,28-nonaene biosynthesis), and production of alkenes from fatty acids by decarboxylation (see terminal olefins biosynthesis I and terminal olefins biosynthesis II). Botryococcus braunii, a green colonial microalga, is regarded as a potential source of biofuel because of its ability to produce large amounts of hydrocarbons. Depending on the strain and growth conditions, up to 75% of algal dry mass can be hydrocarbons. Different strains of Botryococcus braunii produce different hydrocarbons. Three races have been documented: Botryococcus braunii BOT88-2 (A race) produces odd numbered (C25 to C31) n-alkadienes and trienes, Botryococcus braunii BOT22 (B race) produces triterpenoid hydrocarbons known as botryococcenes (CnH2n–10, n = 30–37) of isoprenoid origin, and the L race produces lycopadiene, a C40 tetraterpene. About This Pathway Alkanes are produced in multiple organisms - for example, in the production of plant cuticular waxes [PMID 18251711], as insect pheromones [PMID 7937826, 10406089], in green algae [PMID 1898004, 15630516], in fungi [PMID 18957585] and in bacteria [PMID 6025301, 15170379], especially cyanobacteria, which produce mostly pentadecane and heptadecane [PMID 17731762, 12495426]. The alkanes are typically produced from long-chain and very-long chain (20-34) fatty acids that are produced from the "standard" C16 and C18 fatty acids by specialized fatty acid synthases, known as elongases (see very long chain fatty acid biosynthesis I). These fatty acids are converted to alkanes in three steps - activation of the fatty acid by an acyl-carrier-protein or coenzyme A, reduction of the activated fatty acid to an aldehyde, and decarbonylation of the aldehyde, resulting in an alkane that is one carbon short of the original fatty acid [PMID 3343228, 1608940, 12467640]. Since most fatty acids have an even number of carbons (fatty acids are synthesized by the addition of two carbon units), the resulting alkanes have an odd number of carbons. Botryococcus braunii BOT88-2 produces alkanes when grown anaerobically. The pathway leading to alkane production begins with fatty acids that are activated to a CoA derivative and reduced to aldehydes by an NADH-dependent acyl-CoA reductase (NADH) [PMID 1898004, 7649295]. The aldehydes are decarbonylated into alkanes by an aldehyde decarbonylase, a cobalt-depndent, integral membrane protein [PMID 1608940]. Unlike cyanobacterial decarbonylases that produce formate [PMID 21341652], the decarbonylases from higher plants and green algae produce carbon monoxide [PMID 1608940, 10845712].
